EC 2.4.1.395: reuteransucrase

Class: Transferases (EC 2.-.-.-) > Glycosyltransferases (EC 2.4.-.-) > Hexosyltransferases (EC 2.4.1.-)
Reaction catalysed:
- formation of reuteran from sucrose
Comments:
- The glucansucrases transfer a D-glucosyl residue from sucrose to a glucan chain.
- They are classified based on the linkage of the transferred glucosyl residue.
- The enzyme, characterized from the lactic acid bacterium Limosilactobacillus reuteri strain 121, catalyzes the hydrolysis of sucrose and the transfer of the D-glucose moiety to suitable acceptors (inclduing sucrose), forming the glucan reuteran, which is typical for these strains.
- The enzyme forms mostly alpha(1->4) glucosidic linkages, but also alpha(1->6) linkages.
- The presence of maltose significantly accelerate the initial rate of the reaction. See EC 2.4.1.5.
